# 4,4a,5,6,7,8-Hexahydro-6-(p-hydroxyphenyl)-2(3H)-naphthalenone
KEGG compound C14898

Properties
Formula: C16H18O2
Exact mass: 242.1307
Mol weight: 242.31

Cross-references
PubChem: 17395896
ChEBI: 79425
J-GLOBAL: J2.790.401G
